Data on one enzyme class from the literature (BRENDA) (part 2 of 2)
Natural substrates and products in Yamadazyma tenuis: methylglyoxal + NADPH + H+ -> (S)-lactaldehyde + NADP+ [Borelli 2019]
Cofactors in Yamadazyma tenuis: NADPH [Borelli 2019]
Function in Yamadazyma tenuis: evolution (the organism contains 2 MGR gene copies) [Borelli 2019]; metabolism (metabolic pathways related to xylose and glucose consumption involving methylgyoxal reductase, overview) [Borelli 2019]; evolutionary analysis suited for comparative genomics of xylose-consuming yeasts, searching for of positive selection on genes associated with glucose and xylose metabolism in the xylose-fermenters' clade. Expansion, positive selectionmarks, and convergence as evidence supporting the hypothesis that natural selection is shaping the evolution of the methylglyoxal reductases. A metabolic model suggests that selected codons among these proteins cause a putative change in cofactor preference from NADPH to NADH that alleviates cellular redox imbalance [Borelli 2019]; physiological function (model for MGR role in oxidative imbalance, overview) [Borelli 2019]
Localisation in Yamadazyma tenuis: cytosol [Borelli 2019]
Cloning in Yamadazyma tenuis: gene CANTEDRAFT_112488 [Borelli 2019]
Natural substrates and products in Dictyostelium discoideum: (S)-lactaldehyde + NADP+ -> methylglyoxal + NADPH + H+ [Lee 2017]
Substrates and products in Dictyostelium discoideum: methylglyoxal-specific aldolase reductase activity [Lee 2017]
Cofactors in Dictyostelium discoideum: NADP+ [Lee 2017]
Activators (+) in Dictyostelium discoideum: methylglyoxal (exogenous methylglyoxal (MG) upregulates Dictyostelium discoideum slug migration by triggering glutathione reductase and methylglyoxal reductase activity) [Lee 2017]
Function in Dictyostelium discoideum: malfunction (glutathione (GSH)-deprived Dictyostelium discoideum accumulates methylglyoxal (MG) and reactive oxygen species (ROS) during vegetative growth. MG increases after the mound stage in this strain, with a 2.6fold increase compared to early developmental stages. gamma-Glutamylcysteine synthetase overexpressing (gcsAOE) slugs trigger glutahione reductase (Gsr) and aldolase reductase activity to detoxify MG, while superoxide dismutase overexpressing (sod2OE) and catalase overexpressing (catAOE) slugs mainly decrease cellular ROS levels. The MG-specific activity of NADPH-linked aldolase reductase shows a noticeable increase in the gcsAOE slugs, indicating enhanced MG-scavenging reductase activity in gcsAOE slugs. In contrast to the increase observed in migrating sod2OE and catAOE slugs by treatment with MG and H2O2, the migration of gcsAOE slugs appeas unaffected. This behavior is caused by MG-triggered Gsr and NADPH-linked aldolase reductase activity, suggesting that GSH biosynthesis in gcsAOE slugs is specifically used for MG-scavenging activity) [Lee 2017]; physiological function (methylglyoxal (MG) upregulates slug migration via MG-scavenging-mediated differentiation) [Lee 2017]
Localisation in Dictyostelium discoideum: cytosol [Lee 2017]
Source tissue in Dictyostelium discoideum: methylglyoxal (MG) level significantly increases and ROS level is maintained at high levels after mound stage [Lee 2017]
Natural substrates and products in Komagataella phaffii: methylglyoxal + NADPH + H+ -> (S)-lactaldehyde + NADP+ [Borelli 2019]
Cofactors in Komagataella phaffii: NADPH [Borelli 2019]
Function in Komagataella phaffii: evolution (the organism contains 6 MGR gene copies) [Borelli 2019]; metabolism (metabolic pathways related to xylose and glucose consumption involving methylgyoxal reductase, overview) [Borelli 2019]; evolutionary analysis suited for comparative genomics of xylose-consuming yeasts, searching for of positive selection on genes associated with glucose and xylose metabolism in the xylose-fermenters' clade. Expansion, positive selectionmarks, and convergence as evidence supporting the hypothesis that natural selection is shaping the evolution of the methylglyoxal reductases. A metabolic model suggests that selected codons among these proteins cause a putative change in cofactor preference from NADPH to NADH that alleviates cellular redox imbalance [Borelli 2019]; physiological function (model for MGR role in oxidative imbalance, overview) [Borelli 2019]
Localisation in Komagataella phaffii: cytosol [Borelli 2019]
Cloning in Komagataella phaffii: gene PAS_chr3_0744 [Borelli 2019]
Natural substrates and products in Yarrowia lipolytica: methylglyoxal + NADPH + H+ -> (S)-lactaldehyde + NADP+ [Borelli 2019]
Cofactors in Yarrowia lipolytica: NADPH [Borelli 2019]
Function in Yarrowia lipolytica: evolution (the organism contains 9 MGR gene copies) [Borelli 2019]; metabolism (metabolic pathways related to xylose and glucose consumption involving methylgyoxal reductase, overview) [Borelli 2019]; evolutionary analysis suited for comparative genomics of xylose-consuming yeasts, searching for of positive selection on genes associated with glucose and xylose metabolism in the xylose-fermenters' clade. Expansion, positive selectionmarks, and convergence as evidence supporting the hypothesis that natural selection is shaping the evolution of the methylglyoxal reductases. A metabolic model suggests that selected codons among these proteins cause a putative change in cofactor preference from NADPH to NADH that alleviates cellular redox imbalance [Borelli 2019]; physiological function (model for MGR role in oxidative imbalance, overview) [Borelli 2019]
Localisation in Yarrowia lipolytica: cytosol [Borelli 2019]
Cloning in Yarrowia lipolytica: gene GRP2 [Borelli 2019]
Natural substrates and products in Cyberlindnera mrakii: methylglyoxal + NADPH -> lactaldehyde + NADP+ (similar enzyme with NADPH requirement) [Inoue 1991]
Cofactors in Cyberlindnera mrakii: NADPH (NADPH required) [Inoue 1991]
Inhibitors (-) in Cyberlindnera mrakii: Hg2+ [Inoue 1991]; NADP+ [Inoue 1991]; p-chloromercuribenzoate [Inoue 1991]
KM in Cyberlindnera mrakii: 0.0408 mM for NADPH [Inoue 1991]; 1.92 mM for methylglyoxal [Inoue 1991]
Specific activity in Cyberlindnera mrakii: 48.9 µmol/min/mg [Inoue 1991]
Subunits in Cyberlindnera mrakii: monomer (1 * 34000, SDS-PAGE, similar enzyme, specific for NADPH) [Inoue 1991]
Molecular weight in Cyberlindnera mrakii: 34000 Da (gel filtration, SDS-PAGE) [Inoue 1991]
Substrates and products in Methanocaldococcus jannaschii: methylglyoxal + NADPH + H+ -> lactaldehyde + NADP+ [Miller 2017]; recombinantly overexpressed F420-dependent N5,N10-methylenetetrahydromethanopterin reductase Mer, EC 1.5.98.2, is able to use NADPH and methylglyoxal to produce lactaldehyde. Mer does not catalyze the reduction of methylglyoxal to lactaldehyde in the presence of reduced Fo, the precursor of cofactor F420 [Miller 2017]
KM in Methanocaldococcus jannaschii: 1 mM for NADPH (pH 7, temperature not specified in the publication) [Miller 2017]; 1.6 mM for methylglyoxal (pH 7, temperature not specified in the publication) [Miller 2017]
kcat in Methanocaldococcus jannaschii: 0.0022 s-1 for methylglyoxal (pH 7, temperature not specified in the publication) [Miller 2017]; 0.12 s-1 for NADPH (pH 7, temperature not specified in the publication) [Miller 2017]
kcat/KM in Methanocaldococcus jannaschii: 0.0014 mM-1 s-1 for methylglyoxal (pH 7, temperature not specified in the publication) [Miller 2017]; 0.12 mM-1 s-1 for NADPH (pH 7, temperature not specified in the publication) [Miller 2017]
Specific activity in Methanocaldococcus jannaschii: 0.73 µmol/min/mg (pH 7, temperature not specified in the publication) [Miller 2017]
Natural substrates and products in Blastobotrys adeninivorans: methylglyoxal + NADPH + H+ -> (S)-lactaldehyde + NADP+ [Borelli 2019]
Cofactors in Blastobotrys adeninivorans: NADPH [Borelli 2019]
Function in Blastobotrys adeninivorans: evolution (the organism contains 4 MGR gene copies) [Borelli 2019]; metabolism (metabolic pathways related to xylose and glucose consumption involving methylgyoxal reductase, overview) [Borelli 2019]; evolutionary analysis suited for comparative genomics of xylose-consuming yeasts, searching for of positive selection on genes associated with glucose and xylose metabolism in the xylose-fermenters' clade. Expansion, positive selectionmarks, and convergence as evidence supporting the hypothesis that natural selection is shaping the evolution of the methylglyoxal reductases. A metabolic model suggests that selected codons among these proteins cause a putative change in cofactor preference from NADPH to NADH that alleviates cellular redox imbalance [Borelli 2019]; physiological function (model for MGR role in oxidative imbalance, overview) [Borelli 2019]
Localisation in Blastobotrys adeninivorans: cytosol [Borelli 2019]
Natural substrates and products in Candida sojae / Kazachstania africana: methylglyoxal + NADPH + H+ -> (S)-lactaldehyde + NADP+ [Borelli 2019]
Cofactors in Candida sojae / Kazachstania africana: NADPH [Borelli 2019]
Function in Candida sojae / Kazachstania africana: evolution (the organism contains 3 MGR gene copies) [Borelli 2019]; metabolism (metabolic pathways related to xylose and glucose consumption involving methylgyoxal reductase, overview) [Borelli 2019]; evolutionary analysis suited for comparative genomics of xylose-consuming yeasts, searching for of positive selection on genes associated with glucose and xylose metabolism in the xylose-fermenters' clade. Expansion, positive selectionmarks, and convergence as evidence supporting the hypothesis that natural selection is shaping the evolution of the methylglyoxal reductases. A metabolic model suggests that selected codons among these proteins cause a putative change in cofactor preference from NADPH to NADH that alleviates cellular redox imbalance [Borelli 2019]; physiological function (model for MGR role in oxidative imbalance, overview) [Borelli 2019]
Localisation in Candida sojae / Kazachstania africana: cytosol [Borelli 2019]
Natural substrates and products in Candida tropicalis: methylglyoxal + NADPH + H+ -> (S)-lactaldehyde + NADP+ [Borelli 2019]
Cofactors in Candida tropicalis: NADPH [Borelli 2019]
Function in Candida tropicalis: evolution (the organism contains diverse MGR gene copies) [Borelli 2019]; metabolism (metabolic pathways related to xylose and glucose consumption involving methylgyoxal reductase, overview) [Borelli 2019]; evolutionary analysis suited for comparative genomics of xylose-consuming yeasts, searching for of positive selection on genes associated with glucose and xylose metabolism in the xylose-fermenters' clade. Expansion, positive selectionmarks, and convergence as evidence supporting the hypothesis that natural selection is shaping the evolution of the methylglyoxal reductases. A metabolic model suggests that selected codons among these proteins cause a putative change in cofactor preference from NADPH to NADH that alleviates cellular redox imbalance [Borelli 2019]; physiological function (model for MGR role in oxidative imbalance, overview) [Borelli 2019]
Localisation in Candida tropicalis: cytosol [Borelli 2019]
Natural substrates and products in Kluyveromyces lactis: methylglyoxal + NADPH + H+ -> (S)-lactaldehyde + NADP+ [Borelli 2019]
Cofactors in Kluyveromyces lactis: NADPH [Borelli 2019]
Function in Kluyveromyces lactis: evolution (the organism contains 2 MGR gene copies) [Borelli 2019]; metabolism (metabolic pathways related to xylose and glucose consumption involving methylgyoxal reductase, overview) [Borelli 2019]; evolutionary analysis suited for comparative genomics of xylose-consuming yeasts, searching for of positive selection on genes associated with glucose and xylose metabolism in the xylose-fermenters' clade. Expansion, positive selectionmarks, and convergence as evidence supporting the hypothesis that natural selection is shaping the evolution of the methylglyoxal reductases. A metabolic model suggests that selected codons among these proteins cause a putative change in cofactor preference from NADPH to NADH that alleviates cellular redox imbalance [Borelli 2019]; physiological function (model for MGR role in oxidative imbalance, overview) [Borelli 2019]
Localisation in Kluyveromyces lactis: cytosol [Borelli 2019]
Natural substrates and products in Lipomyces starkeyi: methylglyoxal + NADPH + H+ -> (S)-lactaldehyde + NADP+ [Borelli 2019]
Cofactors in Lipomyces starkeyi: NADPH [Borelli 2019]
Function in Lipomyces starkeyi: evolution (the organism contains 1 MGR gene copy) [Borelli 2019]; metabolism (metabolic pathways related to xylose and glucose consumption involving methylgyoxal reductase, overview) [Borelli 2019]; evolutionary analysis suited for comparative genomics of xylose-consuming yeasts, searching for of positive selection on genes associated with glucose and xylose metabolism in the xylose-fermenters' clade. Expansion, positive selectionmarks, and convergence as evidence supporting the hypothesis that natural selection is shaping the evolution of the methylglyoxal reductases. A metabolic model suggests that selected codons among these proteins cause a putative change in cofactor preference from NADPH to NADH that alleviates cellular redox imbalance [Borelli 2019]; physiological function (model for MGR role in oxidative imbalance, overview) [Borelli 2019]
Localisation in Lipomyces starkeyi: cytosol [Borelli 2019]
Natural substrates and products in Suhomyces tanzawaensis: methylglyoxal + NADPH + H+ -> (S)-lactaldehyde + NADP+ [Borelli 2019]
Cofactors in Suhomyces tanzawaensis: NADPH [Borelli 2019]
Function in Suhomyces tanzawaensis: evolution (the organism contains 7 MGR gene copies) [Borelli 2019]; metabolism (metabolic pathways related to xylose and glucose consumption involving methylgyoxal reductase, overview) [Borelli 2019]; evolutionary analysis suited for comparative genomics of xylose-consuming yeasts, searching for of positive selection on genes associated with glucose and xylose metabolism in the xylose-fermenters' clade. Expansion, positive selectionmarks, and convergence as evidence supporting the hypothesis that natural selection is shaping the evolution of the methylglyoxal reductases. A metabolic model suggests that selected codons among these proteins cause a putative change in cofactor preference from NADPH to NADH that alleviates cellular redox imbalance [Borelli 2019]; physiological function (model for MGR role in oxidative imbalance, overview) [Borelli 2019]
Localisation in Suhomyces tanzawaensis: cytosol [Borelli 2019]
Natural substrates and products in Wickerhamomyces anomalus: methylglyoxal + NADPH + H+ -> (S)-lactaldehyde + NADP+ [Borelli 2019]
Cofactors in Wickerhamomyces anomalus: NADPH [Borelli 2019]
Function in Wickerhamomyces anomalus: evolution (the organism contains 8 MGR gene copies) [Borelli 2019]; metabolism (metabolic pathways related to xylose and glucose consumption involving methylgyoxal reductase, overview) [Borelli 2019]; evolutionary analysis suited for comparative genomics of xylose-consuming yeasts, searching for of positive selection on genes associated with glucose and xylose metabolism in the xylose-fermenters' clade. Expansion, positive selectionmarks, and convergence as evidence supporting the hypothesis that natural selection is shaping the evolution of the methylglyoxal reductases. A metabolic model suggests that selected codons among these proteins cause a putative change in cofactor preference from NADPH to NADH that alleviates cellular redox imbalance [Borelli 2019]; physiological function (model for MGR role in oxidative imbalance, overview) [Borelli 2019]
Localisation in Wickerhamomyces anomalus: cytosol [Borelli 2019]
Natural substrates and products in [Candida] arabinofermentans: methylglyoxal + NADPH + H+ -> (S)-lactaldehyde + NADP+ [Borelli 2019]
Cofactors in [Candida] arabinofermentans: NADPH [Borelli 2019]
Function in [Candida] arabinofermentans: evolution (the organism contains 4 MGR gene copies) [Borelli 2019]; metabolism (metabolic pathways related to xylose and glucose consumption involving methylgyoxal reductase, overview) [Borelli 2019]; evolutionary analysis suited for comparative genomics of xylose-consuming yeasts, searching for of positive selection on genes associated with glucose and xylose metabolism in the xylose-fermenters' clade. Expansion, positive selectionmarks, and convergence as evidence supporting the hypothesis that natural selection is shaping the evolution of the methylglyoxal reductases. A metabolic model suggests that selected codons among these proteins cause a putative change in cofactor preference from NADPH to NADH that alleviates cellular redox imbalance [Borelli 2019]; physiological function (model for MGR role in oxidative imbalance, overview) [Borelli 2019]
Localisation in [Candida] arabinofermentans: cytosol [Borelli 2019]
Natural substrates and products in [Candida] boidinii: methylglyoxal + NADPH + H+ -> (S)-lactaldehyde + NADP+ [Borelli 2019]
Cofactors in [Candida] boidinii: NADPH [Borelli 2019]
Function in [Candida] boidinii: evolution (the organism contains 5 MGR gene copies) [Borelli 2019]; metabolism (metabolic pathways related to xylose and glucose consumption involving methylgyoxal reductase, overview) [Borelli 2019]; evolutionary analysis suited for comparative genomics of xylose-consuming yeasts, searching for of positive selection on genes associated with glucose and xylose metabolism in the xylose-fermenters' clade. Expansion, positive selectionmarks, and convergence as evidence supporting the hypothesis that natural selection is shaping the evolution of the methylglyoxal reductases. A metabolic model suggests that selected codons among these proteins cause a putative change in cofactor preference from NADPH to NADH that alleviates cellular redox imbalance [Borelli 2019]; physiological function (model for MGR role in oxidative imbalance, overview) [Borelli 2019]
Localisation in [Candida] boidinii: cytosol [Borelli 2019]
Natural substrates and products in Lentilactobacillus buchneri: (S)-lactaldehyde + NADP+ -> methylglyoxal + NADPH + H+ [Liu 2020]
Function in Lentilactobacillus buchneri: evolution (MG reductases are highly conserved) [Liu 2020]; physiological function (the enzyme is involved in detoxification of methylglyoxal (MG), a cytotoxic by-product of glycolysis that is identified as a potential glycolytic inhibitor, which inhibits the growth of glucose-fermenting yeast cells by promoting degradation of the glucose sensors. The MG reductase gene has been reported to play a critical role in maintaining redox balance during ethanol fermentation in yeasts) [Liu 2020]
Variants in Lentilactobacillus buchneri: the recombinant enzyme overexpressed in Escherichia coli strain BL21(DE3)pLysS is tolerant against 4% v/v ethanol in the growth medium [Liu 2020]
Organic solvents in Lentilactobacillus buchneri: Ethanol (the recombinant enzyme overexpressed in Escherichia coli strain BL21(DE3)pLysS is tolerant against 4% v/v ethanol in the growth medium) [Liu 2020]
Cloning in Lentilactobacillus buchneri: gene Lbuc_0522, recombinant overexpression in Escherichia coli strain BL21(DE3)pLysS [Liu 2020]
Substrates and products in Kluyveromyces marxianus DMB1: heptanal + NADPH + H+ => heptan-1-ol + NADP+ [Akita 2015]; isovaleraldehyde + NADPH + H+ => isoamyl alcohol + NADP+ [Akita 2015]; methyl glyoxal + NADPH + H+ => ? + NADP+ [Akita 2015]; enzyme shows strong activities toward linear aldehydes, such as 1-heptanal, valeraldehyde and 1-octanal, but no activity toward HMF, propionaldehyde, D-alanine, L-alanine, D-lactate, L-lactate or pyruvate. Enzyme has no NADP+-dependent oxidative activity toward corresponding alcohol analogs, including 1-hexanol, 1-heptanol, isoamyl alcohol, isobutanol, 1-octanol and 2-propanol [Akita 2015]; enzyme shows strong activities toward linear aldehydes, such as heptanal, valeraldehyde and octanal, but no activity toward HMF, propionaldehyde, D-alanine, L-alanine, D-lactate, L-lactate or pyruvate. Enzyme has no NADP+-dependent oxidative activity toward corresponding alcohol analogs, including 1-hexanol, 1-heptanol, isoamyl alcohol, isobutanol, 1-octanol and 2-propanol [Akita 2015]; octanal + NADPH + H+ => octan-1-ol + NADP+ [Akita 2015]
Substrates and products in Leishmania major: methylglyoxal + NADPH + H+ -> L-lactaldehyde + NADP+ [Greig 2009]
Specific activity in Leishmania major: 0.0053 µmol/min/mg (at 25°C, in 50 mM HEPES (pH 7.0)) [Greig 2009]
Substrates and products in Trypanosoma brucei: methylglyoxal + NADPH + H+ -> L-lactaldehyde + NADP+ [Greig 2009]
Specific activity in Trypanosoma brucei: 0.0094 µmol/min/mg (at 25°C, in 50 mM HEPES (pH 7.0)) [Greig 2009]
Substrates and products in Trypanosoma cruzi: methylglyoxal + NADPH + H+ -> L-lactaldehyde + NADP+ [Greig 2009]
Specific activity in Trypanosoma cruzi: 0.0048 µmol/min/mg (at 25°C, in 50 mM HEPES (pH 7.0)) [Greig 2009]
Natural substrates and products in Candida albicans ATCC MYA-2876: methylglyoxal + NADH + H+ -> (S)-lactaldehyde + NAD+ [Nguyen 2019]; methylglyoxal + NADPH + H+ -> (S)-lactaldehyde + NADP+ [Nguyen 2019]
Substrates and products in Candida albicans ATCC MYA-2876: CaGre2 exhibits a stronger affinity for NADPH than NADH [Nguyen 2019]
Substrates and products in Leishmania major Friedlin: methylglyoxal + NADPH + H+ -> L-lactaldehyde + NADP+ [Greig 2009]
Natural substrates and products in Komagataella phaffii ATCC 20864 / Komagataella phaffii GS115: methylglyoxal + NADPH + H+ -> (S)-lactaldehyde + NADP+ [Borelli 2019]
Natural substrates and products in Saccharomyces cerevisiae ATCC 204508: methylglyoxal + NADPH + H+ -> (S)-lactaldehyde + NADP+ [Borelli 2019]
Natural substrates and products in Yamadazyma tenuis ATCC 10573 / Yamadazyma tenuis BCRC 21748 / Yamadazyma tenuis CBS 615 / Yamadazyma tenuis JCM 9827 / Yamadazyma tenuis NBRC 10315 / Yamadazyma tenuis NRRL Y-1498 / Yamadazyma tenuis VKM Y-70: methylglyoxal + NADPH + H+ -> (S)-lactaldehyde + NADP+ [Borelli 2019]
Natural substrates and products in Lentilactobacillus buchneri NRRL B-30929: (S)-lactaldehyde + NADP+ -> methylglyoxal + NADPH + H+ [Liu 2020]

Enzyme: EC 1.1.1.283: methylglyoxal reductase (NADPH).
Protein in Yamadazyma tenuis: CANTEDRAFT_112488 (G3AZL9) (Yamadazyma tenuis) [Borelli 2019]
Names used in Yamadazyma tenuis: CANTEDRAFT_112488 [Borelli 2019]; Gre2 [Borelli 2019]; methylglyoxal reductase [Borelli 2019]; MGR [Borelli 2019]
Protein in Dictyostelium discoideum: alrA (Q6IMN8) [Lee 2017]
Names used in Dictyostelium discoideum: AlrA [Lee 2017]; MG-specific aldolase reductase [Lee 2017]; cf. EC 1.1.1.21 [Lee 2017]; NADPH-linked aldolase reductase [Lee 2017]
Protein in Komagataella phaffii: PAS_chr3_0744 (C4R5F8) (Pichia pastoris) [Borelli 2019]
Names used in Komagataella phaffii: methylglyoxal reductase [Borelli 2019]; MGR [Borelli 2019]; PAS_chr3_0744 [Borelli 2019]
Protein in Yarrowia lipolytica: A0A1D8NEA1 (Candida lipolytica) [Borelli 2019]
Names used in Yarrowia lipolytica: GRP2 [Borelli 2019]; methylglyoxal reductase [Borelli 2019]; MGR [Borelli 2019]
Protein in Cyberlindnera mrakii: Hansenula mrakii [Inoue 1991]
Protein in Methanocaldococcus jannaschii: studied in [Miller 2017]
Names used in Methanocaldococcus jannaschii: Mer (cf. EC 1.5.98.2) [Miller 2017]
Protein in Blastobotrys adeninivorans: Arxula adeninivorans [Borelli 2019]
Names used in Blastobotrys adeninivorans: methylglyoxal reductase [Borelli 2019]; MGR [Borelli 2019]
Protein in Candida sojae / Kazachstania africana: studied in [Borelli 2019]
Names used in Candida sojae / Kazachstania africana: methylglyoxal reductase [Borelli 2019]; MGR [Borelli 2019]
Protein in Candida tropicalis: studied in [Borelli 2019]
Names used in Candida tropicalis: methylglyoxal reductase [Borelli 2019]; MGR [Borelli 2019]
Protein in Kluyveromyces lactis: studied in [Borelli 2019]
Names used in Kluyveromyces lactis: methylglyoxal reductase [Borelli 2019]; MGR [Borelli 2019]
Protein in Lipomyces starkeyi: studied in [Borelli 2019]
Names used in Lipomyces starkeyi: methylglyoxal reductase [Borelli 2019]; MGR [Borelli 2019]
Protein in Suhomyces tanzawaensis: studied in [Borelli 2019]
Names used in Suhomyces tanzawaensis: methylglyoxal reductase [Borelli 2019]; MGR [Borelli 2019]
Protein in Wickerhamomyces anomalus: studied in [Borelli 2019]
Names used in Wickerhamomyces anomalus: methylglyoxal reductase [Borelli 2019]; MGR [Borelli 2019]
Protein in [Candida] arabinofermentans: studied in [Borelli 2019]
Names used in [Candida] arabinofermentans: methylglyoxal reductase [Borelli 2019]; MGR [Borelli 2019]
Protein in [Candida] boidinii: studied in [Borelli 2019]
Names used in [Candida] boidinii: methylglyoxal reductase [Borelli 2019]; MGR [Borelli 2019]
Protein in Lentilactobacillus buchneri: studied in [Liu 2020]
Names used in Lentilactobacillus buchneri: Lbuc_0522 [Liu 2020]; MG reductase [Liu 2020]; NADPH-dependent methylglyoxal reductase [Liu 2020]
Protein in Kluyveromyces marxianus DMB1: A0A0E4AX59, A0A0E4AY21 [Akita 2015]
Protein in Leishmania major: studied in [Greig 2009]
Names used in Leishmania major: MeGR [Greig 2009]; NADPH-dependent methylglyoxal reductase [Greig 2009]
Protein in Trypanosoma brucei: studied in [Greig 2009]
Names used in Trypanosoma brucei: MeGR [Greig 2009]; NADPH-dependent methylglyoxal reductase [Greig 2009]
Protein in Trypanosoma cruzi: studied in [Greig 2009]
Names used in Trypanosoma cruzi: MeGR [Greig 2009]; NADPH-dependent methylglyoxal reductase [Greig 2009]
Protein in Candida albicans ATCC MYA-2876: GRE2 (A0A1D8PHQ6) [Nguyen 2019]
Protein in Leishmania major Friedlin: studied in [Greig 2009]
Protein in Komagataella phaffii ATCC 20864 / Komagataella phaffii GS115: PAS_chr3_0744 (C4R5F8) (Pichia pastoris) [Borelli 2019]
Protein in Saccharomyces cerevisiae ATCC 204508: GRE3 (P38715), GRE2 (Q12068) [Borelli 2019]
Protein in Yamadazyma tenuis ATCC 10573 / Yamadazyma tenuis BCRC 21748 / Yamadazyma tenuis CBS 615 / Yamadazyma tenuis JCM 9827 / Yamadazyma tenuis NBRC 10315 / Yamadazyma tenuis NRRL Y-1498 / Yamadazyma tenuis VKM Y-70: CANTEDRAFT_112488 (G3AZL9) (Yamadazyma tenuis) [Borelli 2019]
Protein in Lentilactobacillus buchneri NRRL B-30929: studied in [Liu 2020]
Protein in no activity in Dekkera bruxellensis / no activity in Schizosaccharomyces pombe: studied in [Borelli 2019]

References:
[Inoue 1991] Inoue, Y.; Tran Linh, T.; Yoshikawa, K.; Murata, K.; Kimura, A. Purification and characterization of methylglyoxal reductase from Hansenula mrakii (1991), J. Ferment. Bioeng., 71, 134-136.
[Greig 2009] Greig, N.; Wyllie, S.; Patterson, S.; Fairlamb, A.H. A comparative study of methylglyoxal metabolism in trypanosomatids (2009), FEBS J., 276, 376-386.
[Akita 2015] Akita, H.; Watanabe, M.; Suzuki, T.; Nakashima, N.; Hoshino, T. Molecular cloning and characterization of two YGL039w genes encoding broad specificity NADPH-dependent aldehyde reductases from Kluyveromyces marxianus strain DMB1 (2015), FEMS Microbiol. Lett., 362, fnv116.
[Nguyen 2019] Nguyen, G.; Kim, S.; Jin, H.; Cho, D.; Chun, H.; Kim, W.; Chang, J. Crystal structure of NADPH-dependent methylglyoxal reductase Gre2 from Candida albicans (2019), Crystals, 9, 471 .
[Borelli 2019] Borelli, G.; Fiamenghi, M.B.; Dos Santos, L.V.; Carazzolle, M.F.; Pereira, G.A.G.; Jose, J. Positive selection evidence in xylose-related genes suggests methylglyoxal reductase as a target for the improvement of yeasts fermentation in industry (2019), Genome Biol. Evol., 11, 1923-1938 .
[Lee 2017] Lee, H.M.; Seo, J.H.; Kwak, M.K.; Kang, S.O. Methylglyoxal upregulates Dictyostelium discoideum slug migration by triggering glutathione reductase and methylglyoxal reductase activity (2017), Int. J. Biochem. Cell Biol., 90, 81-92 .
[Liu 2020] Liu, S.; Skory, C.; Qureshi, N. Ethanol tolerance assessment in recombinant E. coli of ethanol responsive genes from Lactobacillus buchneri NRRL B-30929 (2020), World J. Microbiol. Biotechnol., 36, 179 .
[Miller 2017] Miller, D.; Ruhlin, M.; Ray, W.; Xu, H.; White, R. N5,N10-methylenetetrahydromethanopterin reductase from Methanocaldococcus jannaschii also serves as a methylglyoxal reductase (2017), FEBS Lett., 591, 2269-2278 .